EC 2.8.2.2: alcohol sulfotransferase

Other names: hydroxysteroid sulfotransferase
Class: Transferases (EC 2.-.-.-) > Transferring sulfur-containing groups (EC 2.8.-.-) > Sulfotransferases (EC 2.8.2.-)
Reaction catalysed:
- an alcohol + 3'-phosphoadenylyl sulfate = an alkyl sulfate + adenosine 3',5'-bisphosphate + H(+)
Rhea reactions: an alcohol + 3'-phosphoadenylyl sulfate = an alkyl sulfate + adenosine 3',5'-bisphosphate + H(+) (RHEA:22552)
Comments:
- Primary and secondary alcohols, including aliphatic alcohols, ascorbate, chloramphenicol, ephedrine and hydroxysteroids, but not phenolic steroids, can act as acceptors (cf. EC 2.8.2.15).

Swiss-Prot proteins (14 in 5 organisms):
- Cavia porcellus (Guinea pig): STD1 (P50234), STD2 (P52841)
- Homo sapiens (Human): SULT1C3 (Q6IMI6), SULT2A1 (Q06520), SULT2B1 (O00204)
- Macaca fascicularis (Crab-eating macaque) (Cynomolgus monkey): SULT2A1 (P52842)
- Mus musculus (Mouse): Sult2a1 (P52843), Sult2a2 (P50236), Sult2a6 (B2RVI8), Sult2b1 (O35400)
- Rattus norvegicus (Rat): Sult2a1 (P15709), Sult2a2 (P50235), Sult2a6 (P22789), Sult2b1 (Q29YR5)
